Phosphatidylethanolamine biosynthesis in Mus musculus (Mouse)

Class: Phospholipid metabolism

Member: Phosphatidylserine decarboxylase proenzyme, mitochondrial, gene Pisd, UniProt Q8BSF4, EC 4.1.1.65
  a 1,2-diacyl-sn-glycero-3-phospho-L-serine + H(+) => a 1,2-diacyl-sn-glycero-3-phosphoethanolamine + CO2 [RHEA:20828]
  Cofactors: pyruvate
  Location: [Phosphatidylserine decarboxylase beta chain]: Mitochondrion inner membrane; Single-pass membrane protein; Intermembrane side. [Phosphatidylserine decarboxylase alpha chain]: Mitochondrion inner membrane; Peripheral membrane protein; Intermembrane side. Cytoplasm. Mitochondrion inner membrane. Lipid droplet
  Function: Catalyzes the formation of phosphatidylethanolamine (PtdEtn) from phosphatidylserine (PtdSer). Plays a central role in phospholipid metabolism and in the interorganelle trafficking of phosphatidylserine. May be involved in lipid droplet biogenesis at the endoplasmic reticulum membrane (By similarity).
  Evidence for the pathway: by similarity

Sub-pathway: phosphatidylethanolamine from ethanolamine
Step 1 of 3: Choline kinase alpha, gene Chka, UniProt O54804, EC 2.7.1.32, 2.7.1.82
  choline + ATP => phosphocholine + ADP + H(+) [RHEA:12837]
  ethanolamine + ATP => phosphoethanolamine + ADP + H(+) [RHEA:13069]
  L-tyrosyl-[protein] + ATP => O-phospho-L-tyrosyl-[protein] + ADP + H(+) [RHEA:10596]
  Location: Cytoplasm, cytosol. [Isoform 1]: Lipid droplet
  Evidence for the pathway: by similarity
Step 1 of 3: Choline/ethanolamine kinase, gene Chkb, UniProt O55229, EC 2.7.1.32, 2.7.1.82
  choline + ATP => phosphocholine + ADP + H(+) [RHEA:12837]
  ethanolamine + ATP => phosphoethanolamine + ADP + H(+) [RHEA:13069]
  Evidence for the pathway: by similarity
Step 1 of 3: Ethanolamine kinase 1, gene Etnk1, UniProt Q9D4V0, EC 2.7.1.82
  ethanolamine + ATP => phosphoethanolamine + ADP + H(+) [RHEA:13069]
  Location: Cytoplasm
  Evidence for the pathway: by similarity
Step 1 of 3: Ethanolamine kinase 2, gene Etnk2, UniProt A7MCT6, EC 2.7.1.82
  ethanolamine + ATP = phosphoethanolamine + ADP + H(+) [RHEA:13069] PMID:16861741
  Evidence for the pathway: experimental (PMID:16861741)
Step 2 of 3: Ethanolamine-phosphate cytidylyltransferase, gene Pcyt2, UniProt Q922E4, EC 2.7.7.14
  phosphoethanolamine + CTP + H(+) => CDP-ethanolamine + diphosphate [RHEA:24592] PMID:17325045
  Function: Ethanolamine-phosphate cytidylyltransferase that catalyzes the second step in the synthesis of phosphatidylethanolamine (PE) from ethanolamine via the CDP-ethanolamine pathway (PubMed:17325045). Phosphatidylethanolamine is a dominant inner-leaflet phospholipid in cell membranes, where it plays a role in membrane function by structurally stabilizing membrane-anchored proteins, and participates in important cellular processes such as cell division, cell fusion, blood coagulation, and apoptosis (PubMed:17325045).
  Evidence for the pathway: experimental (PMID:17325045)
Step 3 of 3: Choline/ethanolaminephosphotransferase 1, gene Cept1, UniProt Q8BGS7, EC 2.7.8.1, 2.7.8.2, 2.7.8.22
  CDP-ethanolamine + a 1,2-diacyl-sn-glycerol => a 1,2-diacyl-sn-glycero-3-phosphoethanolamine + CMP + H(+) [RHEA:32943]
  CDP-choline + a 1,2-diacyl-sn-glycerol => a 1,2-diacyl-sn-glycero-3-phosphocholine + CMP + H(+) [RHEA:32939]
  1-O-alkyl-2-acyl-sn-glycerol + CDP-choline => a 1-O-alkyl-2-acyl-sn-glycero-3-phosphocholine + CMP + H(+) [RHEA:36179]
  a 1-O-(1Z-alkenyl)-2-acyl-sn-glycerol + CDP-choline => a 1-O-(1Z-alkenyl)-2-acyl-sn-glycero-3-phosphocholine + CMP + H(+) [RHEA:36227]
  1,2-dioctanoyl-sn-glycerol + CDP-choline => 1,2-dioctanoyl-sn-glycero-3-phosphocholine + CMP + H(+) [RHEA:54232]
  1,2-didecanoyl-sn-glycerol + CDP-choline => 1,2-didecanoyl-sn-glycero-3-phosphocholine + CMP + H(+) [RHEA:54236]
  CDP-choline + 1,2-di-(9Z-octadecenoyl)-sn-glycerol => 1,2-di-(9Z-octadecenoyl)-sn-glycero-3-phosphocholine + CMP + H(+) [RHEA:54240]
  1-hexadecanoyl-2-(9Z-octadecenoyl)-sn-glycerol + CDP-choline => 1-hexadecanoyl-2-(9Z-octadecenoyl)-sn-glycero-3-phosphocholine + CMP + H(+) [RHEA:54244]
  CDP-ethanolamine + 1,2-di-(9Z-octadecenoyl)-sn-glycerol => 1,2-di-(9Z-octadecenoyl)-sn-glycero-3-phosphoethanolamine + CMP + H(+) [RHEA:54248]
  1-hexadecanoyl-2-(9Z-octadecenoyl)-sn-glycerol + CDP-ethanolamine => 1-hexadecanoyl-2-(9Z-octadecenoyl)-sn-glycero-3-phosphoethanolamine + CMP + H(+) [RHEA:54252]
  1-hexadecanoyl-2-(4Z,7Z,10Z,13Z,16Z,19Z-docosahexaenoyl)-sn-glycerol + CDP-choline => 1-hexadecanoyl-2-(4Z,7Z,10Z,13Z,16Z,19Z-docosahexaenoyl)-sn-glycero-3-phosphocholine + CMP + H(+) [RHEA:54332]
  1,2-di-(9Z-hexadecenoyl)-sn-glycerol + CDP-choline => 1,2-di-(9Z-hexadecenoyl)-sn-glycero-3-phosphocholine + CMP + H(+) [RHEA:54336]
  1,2-di-(9Z-hexadecenoyl)-sn-glycerol + CDP-ethanolamine => 1,2-di-(9Z-hexadecenoyl)-sn-glycero-3-phosphoethanolamine + CMP + H(+) [RHEA:54340]
  1-O-hexadecyl-2-acetyl-sn-glycerol + CDP-choline => 1-O-hexadecyl-2-acetyl-sn-glycero-3-phosphocholine + CMP + H(+) [RHEA:54348]
  1-O-hexadecyl-2-(5Z,8Z,11Z,14Z-eicosatetraenoyl)-sn-glycerol + CDP-choline => 1-O-hexadecyl-2-(5Z,8Z,11Z,14Z)-eicosatetraenoyl-sn-glycero-3-phosphocholine + CMP + H(+) [RHEA:54352]
  Cofactors: Mg(2+), Mn(2+)
  Location: Endoplasmic reticulum membrane; Multi-pass membrane protein. Nucleus membrane; Multi-pass membrane protein
  Function: Catalyzes both phosphatidylcholine and phosphatidylethanolamine biosynthesis from CDP-choline and CDP-ethanolamine, respectively. Involved in protein-dependent process of phospholipid transport to distribute phosphatidyl choline to the lumenal surface. Has a higher cholinephosphotransferase activity than ethanolaminephosphotransferase activity.
  Evidence for the pathway: by similarity
Step 3 of 3: Ethanolaminephosphotransferase 1, gene Selenoi, UniProt Q80TA1, EC 2.7.8.1
  CDP-ethanolamine + a 1,2-diacyl-sn-glycerol => a 1,2-diacyl-sn-glycero-3-phosphoethanolamine + CMP + H(+) [RHEA:32943]
  1-O-alkyl-2-acyl-sn-glycerol + CDP-ethanolamine => a 1-O-alkyl-2-acyl-sn-glycero-3-phosphoethanolamine + CMP + H(+) [RHEA:36187] PMID:38582453
  Cofactors: Mg(2+), Mn(2+)
  Location: Endoplasmic reticulum membrane; Multi-pass membrane protein
  Evidence for the pathway: by similarity
